Regulated operon: ywrO
Species: Bacillus subtilis 168
Database: DBTBS 4.1

Genes
Genes Synonyms Direction Genome position Function COG ID
ywrO
- 3708172..3708699 COG2249R

Operon evidence: Genome analysis; downstream genes are on the opposite strand
Reference: Presecan E, et al. (1997), Genbank Z93767

Promoters

No Data

Terminator

Terminator sequence Absolute position Position from stop codon Free energy [kcal/mol] Downstream of
TAAAATACAGCCCTGTCCAACATACGGCAGGGCTGTATTTGTTTAAAAATCC
     >>>>>>>>>>>>>       <<<<<<<<<<<<
3708138..3708169
3..34
-23.4
ywrO
